Reaction: L-seryl-[EGF-like domain protein] + GDP-beta-L-fucose = GDP + 3-O-(alpha-L-fucosyl)-L-seryl-[EGF-like domain protein]
Not balanced or not checked.
Compounds:
- L-seryl-[EGF-like domain protein] (MNXM1091198; rheaG:16010)
- GDP-beta-L-fucose (MNXM1364176; chebi:57273), C16H23N5O15P2, charge -2, SMILES C[C@@H]1O[C@H](OP(=O)([O-])OP(=O)([O-])OC[C@H]2O[C@@H](N3C=NC4=C3N=C(N)NC4=O)[C@H](O)[C@@H]2O)[C@@H](O)[C@H](O)[C@@H]1O
- GDP (MNXM1103285; chebi:58189), C10H12N5O11P2, charge -3, SMILES NC1=NC2=C(N=CN2[C@@H]2O[C@H](COP(=O)([O-])OP(=O)([O-])[O-])[C@@H](O)[C@H]2O)C(=O)N1
- 3-O-(alpha-L-fucosyl)-L-seryl-[EGF-like domain protein] (MNXM1563331; rheaG:17919)

The same reaction in each source database:
- Rhea: L-seryl-[EGF-like domain protein] + GDP-beta-L-fucose = 3-O-(alpha-L-fucosyl)-L-seryl-[EGF-like domain protein] + GDP + H(+)

Names: peptide-O-fucosyltransferase
EC numbers: 2.4.1.221 (peptide-O-fucosyltransferase)
Source identifiers: Rhea 70535
MetaNetX MNXR201469
